MNXR158938: 3R)-3-Hydroxytetradecanoyl-[acyl-carrier-protein]:NADP+ oxidoreductase

Reaction: 3R 3 Hydroxytetradecanoyl acyl carrier protein + NADP(+) = 3 Oxotetradecanoyl acyl carrier protein + NADPH
Not balanced or not checked.
Compounds:
- 3R 3 Hydroxytetradecanoyl acyl carrier protein (MNXM1091843; biggM:3htdACP)
- NADP(+) (MNXM5; chebi:58349), C21H25N7O17P3, charge -3, SMILES NC(=O)C1=CC=C[N+]([C@@H]2O[C@H](COP(=O)([O-])OP(=O)([O-])OC[C@H]3O[C@@H](N4C=NC5=C4N=CN=C5N)[C@H](OP(=O)([O-])[O-])[C@@H]3O)[C@@H](O)[C@H]2O)=C1
- 3 Oxotetradecanoyl acyl carrier protein (MNXM1091933; biggM:3oxtdACP)
- NADPH (MNXM738702; chebi:57783), C21H26N7O17P3, charge -4, SMILES NC(=O)C1=CN([C@@H]2O[C@H](COP(=O)([O-])OP(=O)([O-])OC[C@H]3O[C@@H](N4C=NC5=C4N=CN=C5N)[C@H](OP(=O)([O-])[O-])[C@@H]3O)[C@@H](O)[C@H]2O)C=CC1

The same reaction in each source database:
- BiGG HTDR6m (3R)-3-Hydroxytetradecanoyl-[acyl-carrier-protein]:NADP+ oxidoreductase): Nicotinamide adenine dinucleotide phosphate + 3R  3 Hydroxytetradecanoyl acyl carrier protein C14H27O2X = H+ + Nicotinamide adenine dinucleotide phosphate - reduced + 3 Oxotetradecanoyl acyl carrier protein C14H25O2X
